Demerecviridae exonuclease
KEGG ortholog K26825
